Reaction: S-Adenosyl-L-methionine + Caffeic aldehyde <-> S-Adenosyl-L-homocysteine + Coniferaldehyde (SABIO-RK)

Triticum aestivum: caffeate O-methyltransferase (EC 2.1.1.68), OMT2 (Q38J50). Source: Characterization of a caffeic acid 3-O-methyltransferase from wheat and its function in lignin biosynthesis (PMID 17976886).
  - Caffeic aldehyde + S-Adenosyl-L-methionine => S-Adenosyl-L-homocysteine + Coniferaldehyde; rate law Michaelis-Menten; recombinant; 30 °C; Km(Caffeic aldehyde) 4.372e-05 ± 5.27e-06 M, kcat/Km(Caffeic aldehyde) 2.391e+06 M^-1 s^-1, Vmax 2.56e-06 ± 2.9e-07 katal g^-1